STAG1
Organism: Homo sapiens
Identifier: Q8WVM7
Protein name: Cohesin subunit SA-1

Regulation collected from pathway and interaction resources:
- ESPL1 (Separin) activates (majority of sources) or inhibits STAG1 [ACSN, Wang; PMID 12297314, 17604273, 19342897, 19758559, 20144767]
- PLK1 (Serine/threonine-protein kinase PLK1) activates STAG1 [ACSN, Wang; PMID 18931676, 19270156, 19622404, 19686080]
- ATR (Serine/threonine-protein kinase ATR) acts on STAG1 [SPIKE; PMID 17478428]
- AR (Androgen receptor) regulates transcription of STAG1 [HTRIdb; PMID 20610535]
- FOXP3 (Forkhead box protein P3) regulates transcription of STAG1 [HTRIdb; PMID 20554955]
- Binding partners, no direction known: PDS5A [HINT, SPIKE; PMID 15855230, 17113138]; PDS5B [HINT, IntAct, SPIKE; PMID 15855230, 17113138, 29867216, 35271311]; RAD21 [HINT, HPRD, SPIKE, Wang; PMID 17112726, 17113138, 17962804, 22885700, 26496610, 29867216, 32409525, 32467316, 33961781, 35271311, 37536339, 11590136, 17145710]; SMC1A [HINT, SPIKE, Wang; PMID 17112726, 17113138, 26496610, 29867216, 32409525, 35271311, 17145710]; SMC3 [HINT, IntAct, SPIKE, Wang; PMID 15855230, 17112726, 17113138, 17349791, 17962804, 22885700, 26496610, 29867216, 35271311, 17145710]; STAG2 [HINT, HPRD, IntAct, Wang; PMID 17962804, 29867216, 35271311, 11076961, 30021884]; WAPL [HINT, SPIKE; PMID 17112726, 17113138, 26496610, 29867216, 17145710]

Intercellular roles and location: intracellular